Larocque2014 - Clostridium metabolic network reconstruction (BioModels MODEL1407050000): Valine, leucine and isoleucine metabolism
Organism: Clostridioides difficile 630
18 reactions.

reaction | equation | compartment | EC | gene rule | PMID
ID_540: propanoyl-CoA:formate C-propanoyltransferase | CoA + 2-oxobutanoate ⇌ formate + propanoyl-CoA | cytosol | 2.3.1.54 | - | -
ID_430: 2-methyl-3-oxopropanoate:NAD+ oxidoreductase | CoA + NAD+ + 2-methyl-3-oxopropanoate ⇌ CO2 + NADH + H+ + propanoyl-CoA | cytosol | 1.2.1.27 | - | -
ID_217: leucine transaminase | 2-oxoglutarate + L-valine → L-glutamate + 2-oxoisovalerate | cytosol | 2.6.1.42 | - | -
ID_759: (3S)-3-Methyl-2-oxopentanoate carboxy-lyase | H+ + 2-oxoisovalerate → CO2 + isobutanal | cytosol | 4.1.1.72 | - | -
ID_521: isobutanal hydrogenase | NADH + H+ + isobutanal → NAD+ + isobutanol | cytosol | 1.1.1.1 | - | -
ID_51: 2-isopropylmalate synthase | acetyl-CoA + H2O + 2-oxoisovalerate → CoA + (2S)-2-isopropylmalate | cytosol | 2.3.3.13 | - | -
ID_328: 2-Isopropylmalate hydro-lyase(step 1) | (2S)-2-isopropylmalate → H2O + 2-isopropylmaleate | cytosol | 4.2.1.33 | - | -
ID_455: 2-Isopropylmalate hydro-lyase(step 2) | H2O + 2-isopropylmaleate → (2R,3S)-3-isopropylmalate | cytosol | 4.2.1.33 | - | -
ID_11: 3-isopropylmalate dehydrogenase(step1) | NAD+ + (2R,3S)-3-isopropylmalate → NADH + H+ + (2S)-2-isopropyl-3-oxosuccinate | cytosol | 1.1.1.85 | - | -
ID_359: 3-isopropylmalate dehydrogenase(step2) | (2S)-2-isopropyl-3-oxosuccinate → CO2 + 4-methyl-2-oxopentanoate | cytosol | 1.1.1.85 | - | -
ID_693: 2-methylbutanoyl-CoA:FAD 2,3-oxidoreductase | FAD + 2-methylbutanoyl-CoA → FADH2 + (E)-2-methylcrotonoyl-CoA | cytosol | 1.3.99.12 | - | -
ID_212: 2-methylcrotonoyl-CoA hydro-lyase | H2O + (E)-2-methylcrotonoyl-CoA → 2-methyl-3-hydroxybutyryl-CoA | cytosol | 4.2.1.17 | - | -
ID_354: 2-methyl-3-hydroxybutyryl-CoA:NAD+ oxidoreductase | NAD+ + 2-methyl-3-hydroxybutyryl-CoA → NADH + H+ + 2-methylacetoacetyl-CoA | cytosol | 1.1.1.178 | - | -
ID_154: propanoyl-CoA : acetyl-CoA acetyltransferase | CoA + 2-methylacetoacetyl-CoA → acetyl-CoA + propanoyl-CoA | cytosol | 2.3.1.9 | - | -
ID_369: L-valine:pyruvate aminotransferase | pyruvate + L-valine → 2-oxoisovalerate + L-alanine | cytosol | 2.6.1.66 | - | -
ID_733: pyruvate:2-oxobutanoate acetaldehydetransferase | pyruvate + 2-oxobutanoate → CO2 + 2-aceto-2-hydroxy-butanoate | cytosol | 2.2.1.6 | - | -
ID_454: 2-aceto-2-hydroxybutanoate oxidoreductase | H+ + NADPH + 2-aceto-2-hydroxy-butanoate → NADP+ + 2,3-dihydroxy-3-methylvalerate | cytosol | 1.1.1.86 | - | -
ID_737: 2,3-dihydroxy-3-methylvalerate dehydratase | 2,3-dihydroxy-3-methylvalerate → H2O + (S)-3-methyl-2-oxopentanoate | cytosol | 4.2.1.9 | - | -